trimethyloxamine
Danio rerio, Comparative Toxicogenomics Database, MeSH C005855

Trimethyloxamine results in increased expression of mRNA:
- acaca, acta2, atf4a, ccn2a, col1a1a, cxcl8a, ddit3, fasn, il1b, pparab, srebf1, tnfa, tnfb (PMID 39153559)

Trimethyloxamine results in increased activity of protein:
- gpt (PMID 39153559)

Effects on cell and tissue processes:
- trimethyloxamine results in increased apoptotic process, in Liver (PMID 39153559)
- trimethyloxamine results in increased collagen fibril organization, in Liver (PMID 39153559)
- trimethyloxamine results in increased L-aspartate:2-oxoglutarate aminotransferase activity, in Liver (PMID 39153559)
- trimethyloxamine results in increased leukocyte migration involved in inflammatory response, in Liver (PMID 39153559)
- trimethyloxamine results in increased lipid droplet formation, in Liver (PMID 39153559)
- trimethyloxamine affects triglyceride metabolic process, in Liver (PMID 39153559)
- [trimethyloxamine affects triglyceride metabolic process] which results in increased abundance of Triglycerides, in Liver (PMID 39153559)
